Glycolysis in Escherichia coli O157:H7 (strain EC4115 / EHEC)

Class: Carbohydrate degradation

Sub-pathway: D-glyceraldehyde 3-phosphate and glycerone phosphate from D-glucose
Step 2 of 4: Glucose-6-phosphate isomerase, gene pgi (ECH74115_5504), UniProt B5Z0C4, EC 5.3.1.9
  alpha-D-glucose 6-phosphate = beta-D-fructose 6-phosphate [RHEA:11816]
  Location: Cytoplasm
  Function: Catalyzes the reversible isomerization of glucose-6-phosphate to fructose-6-phosphate.
  Evidence for the pathway: by sequence model
Step 3 of 4: ATP-dependent 6-phosphofructokinase isozyme 1, gene pfkA (ECH74115_5370), UniProt B5YZ53, EC 2.7.1.11
  beta-D-fructose 6-phosphate + ATP = beta-D-fructose 1,6-bisphosphate + ADP + H(+) [RHEA:16109]
  Cofactors: Mg(2+)
  Regulation: Allosterically activated by ADP and other diphosphonucleosides, and allosterically inhibited by phosphoenolpyruvate.
  Location: Cytoplasm
  Function: Catalyzes the phosphorylation of D-fructose 6-phosphate to fructose 1,6-bisphosphate by ATP, the first committing step of glycolysis.
  Evidence for the pathway: by sequence model

Sub-pathway: D-glyceraldehyde 3-phosphate from glycerone phosphate
Step 1 of 1: Triosephosphate isomerase, gene tpiA (ECH74115_5374), UniProt B5YZ57, EC 5.3.1.1
  D-glyceraldehyde 3-phosphate = dihydroxyacetone phosphate [RHEA:18585]
  Location: Cytoplasm
  Evidence for the pathway: by sequence model

Sub-pathway: pyruvate from D-glyceraldehyde 3-phosphate
Step 3 of 5: 2,3-bisphosphoglycerate-dependent phosphoglycerate mutase, gene gpmA (ECH74115_0857), UniProt B5YRF2, EC 5.4.2.11
  (2R)-2-phosphoglycerate = (2R)-3-phosphoglycerate [RHEA:15901]
  Evidence for the pathway: by sequence model
Step 3 of 5: Probable phosphoglycerate mutase GpmB, gene gpmB (ECH74115_5911), UniProt B5Z4S7, EC 5.4.2.-
  (2R)-2-phosphoglycerate = (2R)-3-phosphoglycerate [RHEA:15901]
  Evidence for the pathway: by sequence model
Step 4 of 5: Enolase, gene eno (ECH74115_4039), UniProt B5Z3E3, EC 4.2.1.11
  (2R)-2-phosphoglycerate = phosphoenolpyruvate + H2O [RHEA:10164]
  Cofactors: Mg(2+)
  Location: Cytoplasm. Secreted. Cell surface
  Function: Catalyzes the reversible conversion of 2-phosphoglycerate (2-PG) into phosphoenolpyruvate (PEP). It is essential for the degradation of carbohydrates via glycolysis.
  Evidence for the pathway: by sequence model
